RHEA:69488: tetradecan-1-ol + O2 = tetradecanal + H2O2

Left side:
- tetradecan-1-ol: CHEBI:77417; formula C14H30O, charge 0; SMILES CCCCCCCCCCCCCCO
- O2 [dioxygen]: CHEBI:15379; formula O2, charge 0; SMILES O=O
Right side:
- tetradecanal: CHEBI:84067; formula C14H28O, charge 0; SMILES CCCCCCCCCCCCCC=O
- H2O2 [hydrogen peroxide]: CHEBI:16240; formula H2O2, charge 0; SMILES OO
Reaction SMILES (left to right): CCCCCCCCCCCCCCO.O=O>>[H]C(=O)CCCCCCCCCCCCC.[H]OO[H]
Status: approved, chemically balanced.
Gene Ontology function: GO:0046577 long-chain-alcohol oxidase activity
Specific form of: a long-chain primary fatty alcohol + O2 = a long-chain fatty aldehyde + H2O2 (RHEA:22756)

Enzymes curated in Swiss-Prot (1 proteins, 1 organisms):
- Uncultured marine euryarchaeote: Long-chain alcohol oxidase (A0A075HNX4; experimental; PMID:34709726)

Literature: PMID:34709726
